Curated chemical-gene interactions, Comparative Toxicogenomics Database
Organism: Homo sapiens

The compound results in decreased expression of mRNA:
- BGLAP, COL2A1, COL3A1, COL5A3 (PMID 19597852)

Compound: Diphosphonates (MeSH D004164)
